Pathway figure: Targeting the IL-4/IL-13/STAT6 signaling pathway for cancer therapy
Paper: Signal transducer and activator of transcription 6 as a target in colon cancer therapy. Yael Delgado-Ramirez, et al. Oncol Lett. 2020 Jul;20(1):455-464. PMC7285805, F2
Possible Homo sapiens genes, matched automatically to the figure's text: IL13RA2, IL13RA1, TYK2, JAK1, JAK3, JAK2, MIR361, MIR135B, STAT6

Caption: Targeting the IL-4/IL-13/STAT6 signaling pathway for cancer therapy. Upon cytokine-receptor binding, JAK1, JAK2 or tyrosine kinase 2 are recruited and activated, inducing the phosphorylation of STAT6. STAT6 homodimers translocate to the nucleus and bind DNA sequences at genes involved in apoptosis, proliferation and the immune response. Various drug targets have been evaluated to block IL-4, IL-4R, IL-13Rα1 or STAT6. Points of potential therapeutic inhibition of the pathway are indicated. STAT6, signal transducer and activator of transcription 6; IL-R, interleukin receptor; JAK, Janus kinase; miR, microRNA; siRNA, small interfering RNA; γc, γ chain.
